Candidate Homo sapiens genes, from OCR of the figure and alias matching: IGF1, IRS1, MTOR

Caption: Principal effects of chronic alcohol abuse on anabolic and catabolic mechanisms that maintain skeletal muscle mass. Protein synthesis and breakdown are regulated by multiple factors, including anabolic hormones, nutrients, and myokines. Alcohol, depicted here by its chemical formulation, influences multiple aspects of both the anabolic and catabolic arms of the pathway. Numerous regulatory components of these pathways are altered by chronic alcohol exposure (see boxes).NOTE: 4EBP1 = eukaryotic initiation factor 4E binding protein; FOXO1 = Forkhead box protein O1; IGF-1 = insulin-like growth factor; IL-1 = interleukin 1; IL-6 = interleukin 6; IRS-1 = insulin receptor substrate 1; JNK = c-Jun N-terminal kinase; mTOR = mammalian target of rapamycin; MuRF1 = muscle RING-finger protein-1; P-I-3K = phosphatidylinositide 3-kinase; PTP1B = protein tyrosine phosphatase 1B; S6K1 = S6 kinase 1; TNF-α = tumor necrosis factor alpha; UPS = ubiquitin proteasome system.
Paper: Alcoholic Myopathy: Pathophysiologic Mechanisms and Clinical Implications. Liz Simon, et al. Alcohol Res. 2017;38(2):207-217. PMC5513686, F1
Pathway figure: Principal effects of chronic alcohol abuse on anabolic and catabolic mechanisms that maintain skeletal muscle mass
